Curated chemical-gene interactions, Comparative Toxicogenomics Database
Organism: Homo sapiens

The compound results in increased expression of protein:
- CXCL8, IFNG, IL10, IL17A, IL1B, IL2, IL6, TNF (PMID 20130130)

The compound results in increased expression of mRNA:
- ESR1, ESR2 (PMID 20130130)

The compound results in decreased expression of protein:
- FOXP3, TGFB1 (PMID 20130130)

Interactions in context:
- Estradiol inhibits the reaction [the compound results in decreased expression of FOXP3 protein] (PMID 20130130)
- [Progesterone co-treated with Estradiol] inhibits the reaction [the compound results in decreased expression of FOXP3 protein] (PMID 20130130)
- Progesterone inhibits the reaction [the compound results in decreased expression of FOXP3 protein] (PMID 20130130)
- [Progesterone co-treated with Estradiol] inhibits the reaction [the compound results in increased expression of IFNG protein] (PMID 20130130)
- Progesterone inhibits the reaction [the compound results in increased expression of IFNG protein] (PMID 20130130)
- Estradiol promotes the reaction [the compound results in increased expression of IL10 protein] (PMID 20130130)
- [Progesterone co-treated with Estradiol] promotes the reaction [the compound results in increased expression of IL10 protein] (PMID 20130130)
- Progesterone promotes the reaction [the compound results in increased expression of IL10 protein] (PMID 20130130)
- Estradiol inhibits the reaction [the compound results in increased expression of [IL12A protein binds to IL12B protein]] (PMID 20130130)
- [Progesterone co-treated with Estradiol] inhibits the reaction [the compound results in increased expression of [IL12A protein binds to IL12B protein]] (PMID 20130130)
- Progesterone inhibits the reaction [the compound results in increased expression of [IL12A protein binds to IL12B protein]] (PMID 20130130)
- the compound results in increased expression of [IL12A protein binds to IL12B protein] (PMID 20130130)
- Progesterone inhibits the reaction [the compound results in increased expression of IL1B protein] (PMID 20130130)
- Progesterone inhibits the reaction [the compound results in decreased expression of TGFB1 protein] (PMID 20130130)
- Estradiol inhibits the reaction [the compound results in increased expression of TNF protein] (PMID 20130130)
- [Progesterone co-treated with Estradiol] inhibits the reaction [the compound results in increased expression of TNF protein] (PMID 20130130)
- Progesterone inhibits the reaction [the compound results in increased expression of TNF protein] (PMID 20130130)

Compound: Vaccines, Virus-Like Particle (MeSH D058425)
